Type: protein
Organism: Homo sapiens

Targets:
[this protein] up-regulates the activity of GNA15 by binding. PMID 35302493, PMID 37742189
[this protein] up-regulates the activity of GNAI1 by binding. PMID 31142646, PMID 31160049, PMID 35302493
[this protein] up-regulates the activity of GNAI2 by binding. PMID 35302493
[this protein] up-regulates the activity of GNAI3 by binding. PMID 31160049
[this protein] up-regulates the activity of GNAO1 by binding. PMID 31160049, PMID 35302493, PMID 37742189
[this protein] up-regulates the activity of GNAZ by binding. PMID 35302493, PMID 31160049

Regulator: ADORA1
Identifier: P30542
Protein name: Adenosine receptor A1